EC 5.4.99.9: UDP-galactopyranose mutase (BRENDA) (part 1 of 4)
Synonyms: galactopyranose mutase, Glf, GLF gene product, GLF-1, mutase, Mutase, uridine diphosphogalactopyranose, UDP-D-galactopyranose mutase, UDP-Gal mutase, UDP-galactopyranose mutase, UDP-Galp mutase, UGM, UgmA, UNGM, uridine 5'-diphosphate galactopyranose mutase, uridine 5'-diphosphate galactopyranosemutase
KEGG pathways: Amino sugar and nucleotide sugar metabolism; Galactose metabolism
MetaCyc pathways: O-antigen building blocks biosynthesis (E. coli); UDP-alpha-D-galactofuranose biosynthesis; mycolyl-arabinogalactan-peptidoglycan complex biosynthesis; superpathway of UDP-glucose-derived O-antigen building blocks biosynthesis

Protein in Klebsiella pneumoniae: studied in [K๖plin 1997, Fullerton 2003, Sanders 2001, Soltero-Higgin 2004a, Beis 2005, Soltero-Higgin 2004b, Carlson 2006, Dykhuizen 2008, Dykhuizen 2009, Yao 2008, Errey 2009, Sadeghi-Khomami 2010, Yao 2009, Borrelli 2010, Partha 2010, Tanner 2014]; rfbD (Q48485) [Chad 2007, Yuan 2008, Gruber 2009b, Kincaid 2015]
Reaction and mechanism in Klebsiella pneumoniae: UDP-alpha-D-galactopyranose = UDP-alpha-D-galactofuranose (mobile loop of enzyme must move in order for enzyme to bind UDP-galactose substrate) [Chad 2007]; UDP-alpha-D-galactopyranose = UDP-alpha-D-galactofuranose (chemical reaction mechanism, overview) [Tanner 2014]
Natural substrates and products in Klebsiella pneumoniae: UDP-galactopyranose -> UDP-galactofuranose [Sanders 2001]; UDP-galactopyranose <=> UDP-galactofuranose [Soltero-Higgin 2004a, Soltero-Higgin 2004b]; UDP-D-galactopyranose <=> UDP-D-galactofuranose [Beis 2005]; UDP-alpha-D-galactopyranose <=> UDP-alpha-D-galactofuranose [Tanner 2014, Kincaid 2015]
Substrates and products in Klebsiella pneumoniae: Uridine 5'-(trihydrogen diphosphate) P'-alpha-D-galactopyranosyl ester -> Uridine 5'-(trihydrogen diphosphate) P'-alpha-D-galactofuranosyl ester [K๖plin 1997]; 2-fluoro-deoxy-UDP-galactopyranose -> 2-fluoro-deoxy-UDP-galactofuranose [Fullerton 2003]; UDP-D-galactopyranose -> UDP-D-galactofuranose [Fullerton 2003, Chad 2007, Errey 2009, Borrelli 2010]; UDP-D-galactofuranose <=> UDP-D-galactopyranose [Carlson 2006]; UDP-D-galactopyranose <=> UDP-D-galactofuranose [Carlson 2006]; UDP-3''-deoxy-3''-fluoro-D-galactopyranose <=> UDP-3''-deoxy-3''-fluoro-D-galactofuranose [Yuan 2008]; UDP-galactopyranose <=> UDP-galactofuranose [Yuan 2008, Dykhuizen 2008, Yao 2008, Gruber 2009b, Sadeghi-Khomami 2010, Yao 2009]; UDP-galactopyranose -> UDP-galactofuranose [Dykhuizen 2009]; UDP-D-glucose is not a substrate for UGM [Gruber 2009b]; no activity with UDP-6-deoxy-Dgalactopyranose, UDP-2-azido-2-deoxy-D-galactopyranose, and UDP-2-acetamido-2-deoxy-D-galactopyranose [Errey 2009]; UDP-2-amino-2-deoxy-D-galactopyranose -> ? [Errey 2009]; UDP-2-deoxy-2-fluoro-D-galactopyranose -> ? [Errey 2009]; UDP-3-deoxy-3-fluoro-D-galactopyranose -> ? [Errey 2009]; UDP-6-deoxy-6-fluoro-D-galactopyranose -> ? [Errey 2009]; UDP-6-deoxy-D-galactopyranose -> ? [Errey 2009]; UDP-alpha-D-galactopyranose <=> UDP-alpha-D-galactofuranose [Partha 2010]; UDP-alpha-D-galactopyranose <=> UDP-alpha-D-galactofuranose (the equilibrium of the UGM-catalyzed reaction favors UDP-Galp by the ratio of 11:1) [Tanner 2014]
Cofactors in Klebsiella pneumoniae: NADH (or NADPH required) [K๖plin 1997]; NADPH (or NADH required) [K๖plin 1997]; FAD [Fullerton 2003, Sanders 2001, Beis 2005, Yuan 2008, Errey 2009, Sadeghi-Khomami 2010, Borrelli 2010, Partha 2010]; NAD(P)H (or other reductants) [Sanders 2001]; FAD (exists in a reduced state when the enzyme is catalytically active) [Soltero-Higgin 2004b]; FAD (flavoenzyme, activity depends on FAD redox state) [Yao 2008, Yao 2009]; FAD (flavoenzyme) [Gruber 2009b]; flavin (flavoenzyme) [Tanner 2014]; FAD (enzyme UGM possesses a flavin adenine dinucleotide (FAD) cofactor that it uses to catalyze ring contraction of UDP-galactopyranose (UDP-Galp) to form UDP-galactofuranose (UDP-Galf)) [Kincaid 2015]
Activators (+) in Klebsiella pneumoniae: enzme activation mechanism, overview [Tanner 2014]
Inhibitors (-) in Klebsiella pneumoniae: 2-[5-(3-bromo-benzylidene)-4-oxo-2-thioxo-thiazolidin-3-yl]-3-phenyl-propionic acid [Soltero-Higgin 2004a]; 2-[[2-(4-bromo-phenyl)-1,3-dioxo-2,3-dihydro-1H-isoindole-5-carbonyl]-amino]-benzoic acid [Soltero-Higgin 2004a]; N-[4-oxo-5-(2-oxo-1,2-dihydro-indol-3-ylidene)-thiazolidin-2-ylidene]-benzenesulfonamide [Soltero-Higgin 2004a]; uridine-5'-diphospho-(N-fluoresceinisothiocyano)hexanolamine [Soltero-Higgin 2004a]; Sodium borohydride [Soltero-Higgin 2004b]; Sodium cyanoborohydride [Soltero-Higgin 2004b]; (2Z)-2-(2-chloro-4-hydroxy-5-nitrobenzylidene)[1,3]thiazolo[3,2-a]benzimidazol-3(2H)-one (comparison with inhibition of Mycobacterium tuberculosis enzyme; dissociation constant 0.0053 mM, comparison with inhibition of Klebsiella pneumoniae enzyme) [Carlson 2006]; (4E)-4-(4-chloro-3-nitrobenzylidene)-1-(3,4-dichlorophenyl)pyrazolidine-3,5-dione (comparison with inhibition of Mycobacterium tuberculosis enzyme; dissociation constant 0.0049 mM, comparison with inhibition of Klebsiella pneumoniae enzyme) [Carlson 2006]; 2-(([2-(4-bromophenyl)-1,3-dioxo-2,3-dihydro-1H-isoindol-5-yl]carbonyl)amino)benzoic acid (comparison with inhibition of Mycobacterium tuberculosis enzyme) [Carlson 2006]; 2-[(5E)-5-(3-bromobenzylidene)-4-oxo-2-thioxo-1,3-thiazolidin-3-yl]-3-phenylpropanoic acid (comparison with inhibition of Mycobacterium tuberculosis enzyme; dissociation constant 0.0094 mM, comparison with inhibition of Klebsiella pneumoniae enzyme) [Carlson 2006]; 2-[(5E)-5-(4-bromobenzylidene)-2-thioxo-1,3-thiazolidin-3-yl]-3-phenylpropanoic acid (dissociation constant 0.0093 mM, comparison with inhibition of Klebsiella pneumoniae enzyme) [Carlson 2006]; 2-[(5Z)-5-[(3-chlorophenyl)methylidene]-4-oxo-2-thioxo-1,3-thiazolidin-3-yl]-3-phenylpropanoic acid [Dykhuizen 2008]; 2-[[4-(3,4-dichlorophenyl)-1,3-thiazol-2-yl]amino]-3-(3-iodophenyl)propanoic acid [Dykhuizen 2008]; (1R,3S,4R,7R,8S)-3-hydroxymethyl-2,6-dioxa-bicyclo-[2.2.2]-octane-7,8-diol (17% inhibition at 4 mM) [Sadeghi-Khomami 2010]; 1,4-anhydro-beta-D-galactopyranose (1,5-anhydro-alpha-D-galactofuranose) (15% inhibition at 4 mM) [Sadeghi-Khomami 2010]; (4-chlorophenyl)-[1-(4-chlorophenyl)-3-hydroxy-5-methyl-1H-pyrazol-4-yl]-methanone [Borrelli 2010]; 3-(4-iodophenyl)-2-[4-(3,4-dichlorophenyl)-thiazol-2-ylamino]-propionic acid [Borrelli 2010]; ethambutol [Borrelli 2010]; Quinine [Borrelli 2010]; UDP [Borrelli 2010]; UDP-CH2-Galp (moderate inhibition of UGM) [Partha 2010]; 2-((4-(3,4-dichlorophenyl)thiazol-2-yl)amino)-3-(4-iodophenyl)propanoic acid [Kincaid 2015]
Inhibitors (-) in Klebsiella pneumoniae: 2-(3-((4-chlorophenoxy)methyl)-6-(p-tolyl)-7H-[1,2,4]triazolo[3,4-b][1,3,4]thiadiazin-7-yl)acetic acid (97% inhibition at 0.1 mM) [Kincaid 2015]; 2-(3-((4-chlorophenoxy)methyl)-6-(thiophen-2-yl)-7H-[1,2,4]triazolo[3,4-b][1,3,4]thiadiazin-7-yl)acetic acid (95% inhibition at 0.1 mM) [Kincaid 2015]; 2-(3-(2-methylfuran-3-yl)-6-phenyl-7H-[1,2,4]triazolo[3,4-b][1,3,4]thiadiazin-7-yl)acetic acid (25% inhibition at 0.1 mM) [Kincaid 2015]; 2-(3-(4-bromobenzyl)-6-(4-chlorophenyl)-7H-[1,2,4]triazolo[3,4-b][1,3,4]thiadiazin-7-yl)acetic acid (second generation compound, competitive, 100% inhibition at 0.1 mM) [Kincaid 2015]; 2-(3-(4-fluorobenzyl)-6-(p-tolyl)-7H-[1,2,4]triazolo[3,4-b][1,3,4]thiadiazin-7-yl)acetic acid (96% inhibition at 0.1 mM) [Kincaid 2015]; 2-(3-(4-fluorobenzyl)-6-(thiophen-2-yl)-7H-[1,2,4]triazolo[3,4-b][1,3,4]thiadiazin-7-yl)acetic acid (92% inhibition at 0.1 mM) [Kincaid 2015]; 2-(3-(4-fluorobenzyl)-6-phenyl-7H-[1,2,4]triazolo[3,4-b][1,3,4]thiadiazin-7-yl)acetic acid (92% inhibition at 0.1 mM) [Kincaid 2015]; 2-(3-(4-fluorophenyl)-6-phenyl-7H-[1,2,4]triazolo[3,4-b][1,3,4]thiadiazin-7-yl)acetic acid (74% inhibition at 0.1 mM) [Kincaid 2015]; 2-(3-(furan-2-yl)-6-(p-tolyl)-7H-[1,2,4]triazolo[3,4-b][1,3,4]thiadiazin-7-yl)acetic acid (62% inhibition at 0.1 mM) [Kincaid 2015]; 2-(3-(furan-2-yl)-6-(thiophen-2-yl)-7H-[1,2,4]triazolo[3,4-b][1,3,4]thiadiazin-7-yl)acetic acid (46% inhibition at 0.1 mM) [Kincaid 2015]; 2-(3-(furan-2-yl)-6-phenyl-7H-[1,2,4]triazolo[3,4-b][1,3,4]thiadiazin-7-yl)acetic acid (34% inhibition at 0.1 mM) [Kincaid 2015]; 2-(3-cyclopropyl-6-phenyl-7H-[1,2,4]triazolo[3,4-b][1,3,4]thiadiazin-7-yl)acetic acid (8.9% inhibition at 0.1 mM) [Kincaid 2015]; 2-(6-(4-chlorophenyl)-3-(2-methoxyphenyl)-7H-[1,2,4]triazolo[3,4-b][1,3,4]thiadiazin-7-yl)acetic acid (91% inhibition at 0.1 mM) [Kincaid 2015]; 2-(6-(4-chlorophenyl)-3-(4-fluorophenyl)-7H-[1,2,4]triazolo[3,4-b][1,3,4]thiadiazin-7-yl)acetic acid (96% inhibition at 0.1 mM) [Kincaid 2015]; 2-(6-(4-chlorophenyl)-3-(thiophen-2-yl)-7H-[1,2,4]triazolo[3,4-b][1,3,4]thiadiazin-7-yl)acetic acid (first generation compound, competitive, 95% inhibition at 0.1 mM) [Kincaid 2015]; 2-(6-(4-chlorophenyl)-7H-[1,2,4]triazolo[3,4-b][1,3,4]thiadiazin-7-yl)acetic acid (72% inhibition at 0.1 mM) [Kincaid 2015]; 2-(6-(4-fluorophenyl)-3-(furan-2-yl)-7H-[1,2,4]triazolo[3,4-b][1,3,4]thiadiazin-7-yl)acetic acid (38% inhibition at 0.1 mM) [Kincaid 2015]; 3-(3-(2-(allylamino)thiazol-4-yl)-2,5-dimethyl-1H-pyrrol-1-yl)propanoic acid [Kincaid 2015]
Inhibitors (-) in Klebsiella pneumoniae: 3-(6-(benzyloxy)-1H-indol-1-yl)propanoic acid [Kincaid 2015]; structure-based virtual screening for UDP-galactopyranose mutase ligands identifies a class of antimycobacterial agents, triazolothiadiazine inhibitors, using structures of UGMs from Aspergillus fumigatus, Trypanosoma cruzi, and Klebsiella pneumoniae (PDB ID 3INT) [Kincaid 2015]
Ki in Klebsiella pneumoniae: 0.0013 mM for uridine-5'-diphospho-(N-fluoresceinisothiocyano)hexanolamine [Soltero-Higgin 2004a]; 0.0016 mM for 2-[5-(3-bromo-benzylidene)-4-oxo-2-thioxo-thiazolidin-3-yl]-3-phenyl-propionic acid [Soltero-Higgin 2004a]; 0.0046 mM for 2-[[2-(4-bromo-phenyl)-1,3-dioxo-2,3-dihydro-1H-isoindole-5-carbonyl]-amino]-benzoic acid [Soltero-Higgin 2004a]; 0.017 mM for N-[4-oxo-5-(2-oxo-1,2-dihydro-indol-3-ylidene)-thiazolidin-2-ylidene]-benzenesulfonamide [Soltero-Higgin 2004a]
IC50 in Klebsiella pneumoniae: 0.0016 mM for 2-[(5E)-5-(3-bromobenzylidene)-4-oxo-2-thioxo-1,3-thiazolidin-3-yl]-3-phenylpropanoic acid (pH 7.0, 37°C) [Carlson 2006]; 0.004 mM for (4E)-4-(4-chloro-3-nitrobenzylidene)-1-(3,4-dichlorophenyl)pyrazolidine-3,5-dione (pH 7.0, 37°C) [Carlson 2006]; 0.004 mM for (2Z)-2-(2-chloro-4-hydroxy-5-nitrobenzylidene)[1,3]thiazolo[3,2-a]benzimidazol-3(2H)-one (pH 7.0, 37°C) [Carlson 2006]; 0.0046 mM for 2-(([2-(4-bromophenyl)-1,3-dioxo-2,3-dihydro-1H-isoindol-5-yl]carbonyl)amino)benzoic acid (pH 7.0, 37°C) [Carlson 2006]; 0.035 mM for (2Z)-2-(2-chloro-4-hydroxy-5-nitrobenzylidene)[1,3]thiazolo[3,2-a]benzimidazol-3(2H)-one (pH 7.0, 37°C) [Carlson 2006]; 0.041 mM for (4E)-4-(4-chloro-3-nitrobenzylidene)-1-(3,4-dichlorophenyl)pyrazolidine-3,5-dione (pH 7.0, 37°C) [Carlson 2006]; 0.065 mM for 2-[(5E)-5-(3-bromobenzylidene)-4-oxo-2-thioxo-1,3-thiazolidin-3-yl]-3-phenylpropanoic acid (pH 7.0, 37°C) [Carlson 2006]; 0.0072 mM for 3-(4-iodophenyl)-2-[4-(3,4-dichlorophenyl)-thiazol-2-ylamino]-propionic acid (pH and temperature not specified in the publication) [Borrelli 2010]; 0.044 mM for (4-chlorophenyl)-[1-(4-chlorophenyl)-3-hydroxy-5-methyl-1H-pyrazol-4-yl]-methanone (pH and temperature not specified in the publication) [Borrelli 2010]; 0.479 mM for UDP-CH2-Galp (in 50 mM sodium phosphate buffer (pH 7.0), at 22°C) [Partha 2010]
KM in Klebsiella pneumoniae: 0.043 mM for UDP-D-galactopyranose (wild-type, pH 8.0) [Chad 2007]; 0.205 mM for UDP-D-galactopyranose (mutant E301A, pH 8.0) [Chad 2007]; 0.386 mM for UDP-D-galactopyranose (mutant Y185F, pH 8.0) [Chad 2007]; 0.619 mM for UDP-D-galactopyranose (mutant Y155F, pH 8.0) [Chad 2007]; 0.739 mM for UDP-D-galactopyranose (mutant Y349F, pH 8.0) [Chad 2007]; 0.819 mM for UDP-D-galactopyranose (mutant Y314F, pH 8.0) [Chad 2007]; 1.002 mM for UDP-D-galactopyranose (mutant D351A, pH 8.0) [Chad 2007]; 0.016 mM for UDP-D-galactofuranose (in 50 mM MOPS, 10 mM sodium dithionite, 2 mM MgCl2 pH 7.4, at 37°C) [Errey 2009]; 0.2 mM for UDP-6-deoxy-6-fluoro-D-galactopyranose (in 50 mM MOPS, 10 mM sodium dithionite, 2 mM MgCl2 pH 7.4, at 37°C) [Errey 2009]; 0.203 mM for UDP-2-deoxy-2-fluoro-D-galactopyranose (in 50 mM MOPS, 10 mM sodium dithionite, 2 mM MgCl2 pH 7.4, at 37°C) [Errey 2009]; 0.28 mM for UDP-3-deoxy-3-fluoro-D-galactopyranose (in 50 mM MOPS, 10 mM sodium dithionite, 2 mM MgCl2 pH 7.4, at 37°C) [Errey 2009]; 0.805 mM for UDP-D-galactopyranose (in 50 mM MOPS, 10 mM sodium dithionite, 2 mM MgCl2 pH 7.4, at 37°C) [Errey 2009]; 1.14 mM for UDP-2-amino-2-deoxy-D-galactopyranose (in 50 mM MOPS, 10 mM sodium dithionite, 2 mM MgCl2 pH 7.4, at 37°C) [Errey 2009]; 3.15 mM for UDP-6-deoxy-D-galactopyranose (in 50 mM MOPS, 10 mM sodium dithionite, 2 mM MgCl2 pH 7.4, at 37°C) [Errey 2009]
kcat in Klebsiella pneumoniae: 0.13 s-1 for UDP-D-galactopyranose (mutant D351A, pH 8.0) [Chad 2007]; 0.3 s-1 for UDP-D-galactopyranose (mutant E301A, pH 8.0) [Chad 2007]; 1.3 s-1 for UDP-D-galactopyranose (mutant Y185F, pH 8.0) [Chad 2007]; 1.7 s-1 for UDP-D-galactopyranose (mutant Y349F, pH 8.0) [Chad 2007]; 3.6 s-1 for UDP-D-galactopyranose (mutant Y155F, pH 8.0) [Chad 2007]; 5.2 s-1 for UDP-D-galactopyranose (mutant Y314F, pH 8.0) [Chad 2007]; 5.5 s-1 for UDP-D-galactopyranose (wild-type, pH 8.0) [Chad 2007]; 0.0007 s-1 for UDP-2-deoxy-2-fluoro-D-galactopyranose (in 50 mM MOPS, 10 mM sodium dithionite, 2 mM MgCl2 pH 7.4, at 37°C) [Errey 2009]; 0.9 s-1 for UDP-3-deoxy-3-fluoro-D-galactopyranose (in 50 mM MOPS, 10 mM sodium dithionite, 2 mM MgCl2 pH 7.4, at 37°C) [Errey 2009]; 1.4 s-1 for UDP-2-amino-2-deoxy-D-galactopyranose (in 50 mM MOPS, 10 mM sodium dithionite, 2 mM MgCl2 pH 7.4, at 37°C) [Errey 2009]; 3.5 s-1 for UDP-6-deoxy-6-fluoro-D-galactopyranose (in 50 mM MOPS, 10 mM sodium dithionite, 2 mM MgCl2 pH 7.4, at 37°C) [Errey 2009]; 35.3 s-1 for UDP-D-galactopyranose (in 50 mM MOPS, 10 mM sodium dithionite, 2 mM MgCl2 pH 7.4, at 37°C) [Errey 2009]; 36.8 s-1 for UDP-D-galactofuranose (in 50 mM MOPS, 10 mM sodium dithionite, 2 mM MgCl2 pH 7.4, at 37°C) [Errey 2009]; 42.2 s-1 for UDP-6-deoxy-D-galactopyranose (in 50 mM MOPS, 10 mM sodium dithionite, 2 mM MgCl2 pH 7.4, at 37°C) [Errey 2009]
Function in Klebsiella pneumoniae: evolution (substrate recognition of bacterial and eukaryotic enzyme, involving a dynamic Arg, conserved steric interactions, and enzyme-substrate noncovalent interactions, overview. Domain 1 is important for positioning Galp for nucleophilic attack, domain 2 provides most of the interactions with the uridine group, and domain 3 figures prominently in binding the pyrophosphate) [Tanner 2014]; molecular dynamics studies of active site flexibility, overview [Tanner 2014]; evolution (all organisms that generate Galf-containing glycans encode a UGM homologue) [Kincaid 2015]; physiological function (the enzyme catalyzes the formation of UDP-galactofuranose (UDP-Galf), which is required to produce Galf-containing glycoconjugates) [Kincaid 2015]
Variants in Klebsiella pneumoniae: W156A (lower activity than wild-type enzyme) [Sanders 2001]; W156Y (lower activity than wild-type enzyme) [Sanders 2001]; Y151F (lower activity than wild-type enzyme) [Sanders 2001]; Y181F (lower activity than wild-type enzyme) [Sanders 2001]; Y311F (lower activity than wild-type enzyme) [Sanders 2001]; Y346F (lower activity than wild-type enzyme) [Sanders 2001]; D351A (mutation of conserved residue of putative active site cleft. 4% of wild-type activity) [Chad 2007]; E301A (mutation of conserved residue of putative active site cleft. 21% of wild-type activity) [Chad 2007]; R174A (no catalytic activity) [Chad 2007]; R280A (mutation of conserved residue of putative active site cleft. No catalytic activity) [Chad 2007]; W160A (mutation of conserved residue on edge putative active site cleft, defective in binding of substrate) [Chad 2007]; Y155F (7% of wild-type activity) [Chad 2007]; Y185F (11% of wild-type activity) [Chad 2007]; Y314F (5% of wild-type activity) [Chad 2007]; Y349F (6% of wild-type activity) [Chad 2007]; W160A (catalytically inert) [Yao 2008]; W70F/W290F (wild type UGM and the W70F/W290F double mutant show competition of UDP and UDP-galactopyranose for the same site) [Yao 2008]; W160A (redox-switched binding affinity of substrate reverses in the W160A mutant where it only binds when oxidized) [Yao 2009]; W70F/W290F (the double mutant binds substrate in a similar manner to wild type and has comparable enzyme activity (90%)) [Yao 2009]
Subunits in Klebsiella pneumoniae: dimer (2 * 45000, SDS-PAGE) [K๖plin 1997]; dimer (alpha2, crystal structure) [Beis 2005]; dimer (the dimer is a semicircular particle with the interface formed by domain 2 of one protomer packing against the beta-sheet of domain 3 of another protomer) [Tanner 2014]
Molecular weight in Klebsiella pneumoniae: 45000 Da (2 * 45000, SDS-PAGE) [K๖plin 1997]; 92000 Da (gel filtration) [K๖plin 1997]
pH optimum in Klebsiella pneumoniae: 7 (assay at) [Tanner 2014]
Crystal structure in Klebsiella pneumoniae: in the (active) reduced state, with FAD, crystal structure at 2.2 A resolution, with FADH-, crystal structure at 2.25 A resolution [Beis 2005]; in complex with UDP-D-glucose [Gruber 2009b]; crystal structure analysis [Tanner 2014]
Cloning in Klebsiella pneumoniae: expression in Escherichia coli with a His-tag [Fullerton 2003]; overexpression in Escherichia coli [Sanders 2001]; expression in Escherichia coli (ER2566) [Soltero-Higgin 2004b]; expression with His-tag in Escherichai coli [Chad 2007]; expression in Escherichia coli, His-tagged protein [Carlson 2006]; expressed in Escherichia coli [Yao 2008, Errey 2009, Yao 2009]; expressed in Escherichia coli C43 cells [Partha 2010]; gene ugmA, recombinant expression in Escherichia coli strain BL21(DE3) [Kincaid 2015]
Purification in Klebsiella pneumoniae: the recombinant enzyme [Beis 2005]; the recombinant enzyme from Escherichia coli [Soltero-Higgin 2004b]; Protino Ni-IDA 1000 column chromatography [Partha 2010]
Application in Klebsiella pneumoniae: synthesis (production of uridine 5'-(trihydrogen diphosphate) P'-alpha-D-galactofuranosyl ester, a precursor required for the formation of the lipopolysaccharide O-antigen of Klebsiella pneumoniae serotype O1) [K๖plin 1997]; drug development (blocking the incorporation of the product galactofuranose into polysaccharides essential for pathogen viability or virulence may lead to novel therapeutics) [Soltero-Higgin 2004a]; analysis (high-throughput fluorescence polarization assay for indentification of inhibitors of enzyme and homologues) [Carlson 2006]
Names used in Klebsiella pneumoniae: UDP-galactopyranose mutase [Fullerton 2003, Sanders 2001, Soltero-Higgin 2004a, Beis 2005, Soltero-Higgin 2004b]; mutase [Sanders 2001]; UGM [Soltero-Higgin 2004a, Soltero-Higgin 2004b, Yuan 2008, Dykhuizen 2008, Dykhuizen 2009, Yao 2008, Gruber 2009b, Errey 2009, Sadeghi-Khomami 2010, Yao 2009, Borrelli 2010, Partha 2010, Tanner 2014, Kincaid 2015]; uridine 5'-diphosphate galactopyranose mutase [Dykhuizen 2008]; Glf [Dykhuizen 2009, Kincaid 2015]; UDP-D-galactopyranose mutase [Errey 2009]; UDP-Galp mutase [Sadeghi-Khomami 2010]; galactopyranose mutase [Partha 2010]; uridine 5'-diphosphate-galactopyranose mutase [Kincaid 2015]

Protein in Aspergillus fumigatus: glfA (Q4W1X2) [Bakker 2005, Schmalhorst 2008, Penman 2012, van Straaten 2012]; studied in [Oppenheimer 2010, Tanner 2014, Qi 2011]; glfA (Q4W1X2) (i.e. Neosartorya fumigata) [Sobrado 2017, Martin Del Campo 2017, Da Fonseca 2014, Mehra-Chaudhary 2016, Pierdominici-Sottile 2018, Alam 2014]
Reaction and mechanism in Aspergillus fumigatus: UDP-alpha-D-galactopyranose = UDP-alpha-D-galactofuranose (chemical reaction mechanism, overview) [Tanner 2014]; UDP-alpha-D-galactopyranose = UDP-alpha-D-galactofuranose reaction mechanism including FAD cofactor, overview. Role of a covalent flavin N5 intermediate in the isomerization, non-redox reaction, of UDP-galactopyranose (UDP-Galp) to UDP-galactofuranose (UDP-Galf) by UDP-galactopyranose mutase (UGM). The flavin is required to be in the reduced state and functions as a nucleophile. The flavin must cycle back to the oxidized state for sustained catalysis. Formation of a N5-iminium ion intermediate, Fformation of N5-adducts in non-redox reactions involving the flavin in the oxidized or reduced forms [Sobrado 2017]; UDP-alpha-D-galactopyranose = UDP-alpha-D-galactofuranose (catalytic reaction mechanism, detailed overview. A covalent adduct is formed between the substrate and the FADH cofactor, temporarily breaking the glycosidic bond, followed by an internal proton transfer between N5FADH and O6FADH. The next step involves linearization of the sugar and formation of the iminium ion species. In the next step, the sugar cyclizes into its five-membered ring form. This step is isotope sensitive and is considered to be the chemical rate-limiting step of the mechanism. Once the furanose form of the sugar is reached, another internal proton transfer takes place, and the glycosidic bond to UDP is formed. Finally, the product of the reaction exits the active site of the enzyme) [Pierdominici-Sottile 2018]
Natural substrates and products in Aspergillus fumigatus: UDP-galactopyranose <=> UDP-galactofuranose [Bakker 2005]; UDP-alpha-D-galactopyranose <=> UDP-alpha-D-galactofuranose [Tanner 2014, Qi 2011, van Straaten 2012, Sobrado 2017, Martin Del Campo 2017, Da Fonseca 2014, Mehra-Chaudhary 2016, Pierdominici-Sottile 2018, Alam 2014]
Substrates and products in Aspergillus fumigatus: UDP-galactopyranose -> UDP-galactofuranose [Schmalhorst 2008]; the enzyme is active in the oxidized state, being 2-3fold less active than in the reduced state. In the oxidized state, UGM does not bind UDP-galactopyranose [Oppenheimer 2010]; UDP-D-galactofuranose <=> UDP-D-galactopyranose [Oppenheimer 2010]; UDP-D-galactopyranose <=> UDP-D-galactofuranose [Oppenheimer 2010]; UDP-alpha-D-galactopyranose <=> UDP-alpha-D-galactofuranose (the equilibrium of the UGM-catalyzed reaction favors UDP-Galp by the ratio of 11:1) [Tanner 2014]; development of a fluorescence polarization binding assay for the Aspergillus fumigatus enzyme, evaluation, overview [Qi 2011]; UDP-alpha-D-galactopyranose <=> UDP-alpha-D-galactofuranose [Sobrado 2017]; active site and substrate binding structure, overview, the UDP exosite is located at a junction between domains 1 and 3 [Da Fonseca 2014]; UDP-alpha-D-galactofuranose <=> UDP-alpha-D-galactopyranose [Da Fonseca 2014, Pierdominici-Sottile 2018]; UDP-beta-L-arabinofuranose <=> UDP-beta-L-arabinopyranose [Pierdominici-Sottile 2018]; UDP-beta-L-arabinopyranose <=> UDP-beta-L-arabinofuranose [Pierdominici-Sottile 2018]
Cofactors in Aspergillus fumigatus: FAD [Bakker 2005, Oppenheimer 2010, Da Fonseca 2014, Alam 2014]; flavin (flavoenzyme) [Penman 2012, Qi 2011]; flavin (flavoenzyme, reduction of AfUGM also changes the conformation of the flavin itself, enzyme conformational changes induced by flavin reduction, overview) [Tanner 2014]; flavin (the flavin needs to be reduced for the enzyme to be active) [van Straaten 2012]; FAD the flavin functions as a catalytic center in a non-redox reaction, catalytic function, overview. The flavin is required to be in the reduced state and functions as a nucleophile. The flavin must cycle back to the oxidized state for sustained catalysis [Sobrado 2017]; UGMs are active only in the reduced form. Kinetic parameters for the reduction of AfUGM mutant enzymes by NADPH compared to wild-type enzyme, overview [Da Fonseca 2014]; NADPH [Da Fonseca 2014]; FAD (structure analysis reveals UDP bound in the active site and galactopyranose linked to the FAD through a covalent bond between the anomeric C of galactopyranose and N5 of the FAD. The structure confirms the role of the flavin as nucleophile and supports the hypothesis that the proton destined for O5 of galactofuranose is shuttled from N5 of the FAD via O4 of the FAD) [Mehra-Chaudhary 2016]; FAD (a flavoenzyme, FAD is tightly bound, binding kinetics and mechanism) [Pierdominici-Sottile 2018]
Activators (+) in Aspergillus fumigatus: enzyme activation mechanism, overview [Tanner 2014]; NAD(P)H (kinetic parameters for the reduction of eukaryotic UGMs by NAD(P)H, NAD(P)H site structure and conformational changes associated with enzyme activation, overview) [Tanner 2014]
Inhibitors (-) in Aspergillus fumigatus: (Z)-N-((E)-5-(5-nitro-2-oxoindolin-3-ylidene)-4-oxothiazolidin-2-ylidene) benzenesulfonamide [Qi 2011]; 2-(2-(4-bromophenyI)-1, 3-dioxoisoindolin-5-carboxamido) benzoic acid [Qi 2011]; UDP (competitive) [Qi 2011]; UDP [van Straaten 2012]; flavopiridol (a compound that increases the melting temperature of Aspergillus fumigatus UGM. Flavopiridol also is a non-competitive inhibitor of UGM, and docking studies reveal that flavopiriol binds in the adenine-galactopyranose pocket and interacts with several residues. This compound does not inhibit the prokaryotic UGM from Mycobacteria tuberculosis. Inhibition mechanism of flavopiriodol) [Martin Del Campo 2017]; identification of eukaryotic UDP-galactopyranose mutase inhibitors using the ThermoFAD assay, docking studies [Martin Del Campo 2017]
Ki in Aspergillus fumigatus: 0.454 mM for flavopiridol (pH 7.0, 25°C, recombinant detagged enzyme) [Martin Del Campo 2017]
KM in Aspergillus fumigatus: 0.11 mM for UDP-D-galactofuranose (in 25 mM HEPES, 125 mM NaCl, 20 mM dithionite, pH 7.5, at 37°C) [Oppenheimer 2010]; high-affinity binding to the enzyme is only obtained with the chromophore 5-carboxytetramethylrhodamine, i.e. TAMRA, linked to UDP by either 2 or 6 carbons, 6times less when UDP is linked to fluorescein, kinetics, overview [Qi 2011]; steady-state kinetics of wild-type and mutant enzymes, overview [van Straaten 2012]; 0.022 mM for UDP-alpha-D-galactopyranose (pH 7.0, 37°C, mutant R182K) [van Straaten 2012]; 0.0425 mM for UDP-alpha-D-galactopyranose (pH 7.0, 37°C, wild-type enzyme) [van Straaten 2012]; 0.0429 mM for UDP-alpha-D-galactopyranose (pH 7.0, 37°C, mutant R327K) [van Straaten 2012]; 0.607 mM for UDP-alpha-D-galactopyranose (pH 7.0, 37°C, mutant R182A) [van Straaten 2012]; 0.057 mM for UDP-alpha-D-galactofuranose (pH and temperature not specified in the publication, recombinant mutant Y104A) [Da Fonseca 2014]; 0.11 mM for UDP-alpha-D-galactofuranose (pH and temperature not specified in the publication, recombinant wild-type enzyme) [Da Fonseca 2014]; 0.166 mM for UDP-alpha-D-galactofuranose (pH and temperature not specified in the publication, recombinant mutant N207A) [Da Fonseca 2014]; 0.38 mM for UDP-alpha-D-galactofuranose (pH and temperature not specified in the publication, recombinant mutant Y317A) [Da Fonseca 2014]; 2.153 mM for UDP-alpha-D-galactofuranose (pH and temperature not specified in the publication, recombinant mutant Q107A) [Da Fonseca 2014]; Michaelis-Menten kinetics and kinetic solvent viscosity effects with wild-type and mutant enzymes. A strong dependence of the kcat value on solution viscosity is observed when UDP-beta-L-arabinofuranose is used as the substrate with the wild-type enzyme [Pierdominici-Sottile 2018]; 0.094 mM for UDP-beta-L-arabinofuranose (pH 7.0, 37°C, recombinant wild-type enzyme) [Pierdominici-Sottile 2018]; 0.193 mM for UDP-alpha-D-galactofuranose (pH 7.0, 37°C, recombinant mutant W315A) [Pierdominici-Sottile 2018]; 0.45 mM for UDP-alpha-D-galactofuranose (pH 7.0, 37°C, recombinant wild-type enzyme) [Pierdominici-Sottile 2018]; 0.7 mM for UDP-beta-L-arabinofuranose (pH 7.0, 37°C, recombinant mutant W315A) [Pierdominici-Sottile 2018]
kcat in Aspergillus fumigatus: 72 s-1 for UDP-D-galactofuranose (in 25 mM HEPES, 125 mM NaCl, 20 mM dithionite, pH 7.5, at 37°C) [Oppenheimer 2010]; 0.079 s-1 for UDP-alpha-D-galactopyranose (pH 7.0, 37°C, mutant R182A) [van Straaten 2012]; 0.12 s-1 for UDP-alpha-D-galactopyranose (pH 7.0, 37°C, mutant R327K) [van Straaten 2012]; 0.44 s-1 for UDP-alpha-D-galactopyranose (pH 7.0, 37°C, mutant R182K) [van Straaten 2012]; 8.72 s-1 for UDP-alpha-D-galactopyranose (pH 7.0, 37°C, wild-type enzyme) [van Straaten 2012]; 0.13 s-1 for UDP-alpha-D-galactofuranose (pH and temperature not specified in the publication, recombinant mutant N207A) [Da Fonseca 2014]; 0.17 s-1 for UDP-alpha-D-galactofuranose (pH and temperature not specified in the publication, recombinant mutant Y104A) [Da Fonseca 2014]; 0.28 s-1 for UDP-alpha-D-galactofuranose (pH and temperature not specified in the publication, recombinant mutant Y317A) [Da Fonseca 2014]; 4.7 s-1 for UDP-alpha-D-galactofuranose (pH and temperature not specified in the publication, recombinant mutant Q107A) [Da Fonseca 2014]; 72 s-1 for UDP-alpha-D-galactofuranose (pH and temperature not specified in the publication, recombinant wild-type enzyme) [Da Fonseca 2014]; 0.14 s-1 for UDP-beta-L-arabinofuranose (pH 7.0, 37°C, recombinant wild-type enzyme) [Pierdominici-Sottile 2018]; 0.23 s-1 for UDP-beta-L-arabinofuranose (pH 7.0, 37°C, recombinant mutant W315A) [Pierdominici-Sottile 2018]; 0.27 s-1 for UDP-alpha-D-galactofuranose (pH 7.0, 37°C, recombinant mutant W315A) [Pierdominici-Sottile 2018]; 100 s-1 for UDP-alpha-D-galactofuranose (pH 7.0, 37°C, recombinant wild-type enzyme) [Pierdominici-Sottile 2018]

References:
[K๖plin 1997] K๖plin, R.; Brisson, J.R.; Whitfield, C. UDP-galactofuranose precursor required for formation of the lipopolysaccharide O antigen of Klebsiella pneumoniae serotype O1 is synthesized by the product of the rfbDKPO1 gene (1997), J. Biol. Chem., 272, 4121-4128.
[Fullerton 2003] Fullerton, S.W.; Daff, S.; Sanders, D.A.; Ingledew, W.J.; Whitfield, C.; Chapman, S.K.; Naismith, J.H. Potentiometric analysis of UDP-galactopyranose mutase: stabilization of the flavosemiquinone by substrate (2003), Biochemistry, 42, 2104-2109.
[Sanders 2001] Sanders, D.A.; Staines, A.G.; McMahon, S.A.; McNeil, M.R.; Whitfield, C.; Naismith, J.H. UDP-galactopyranose mutase has a novel structure and mechanism (2001), Nat. Struct. Biol., 8, 858-863.
[Bakker 2005] Bakker, H.; Kleczka, B.; Gerardy-Schahn, R.; Routier, F.H. Identification and partial characterization of two eukaryotic UDP-galactopyranose mutases (2005), Biol. Chem., 386, 657-661.
[Soltero-Higgin 2004a] Soltero-Higgin, M.; Carlson, E.E.; Phillips, J.H.; Kiessling, L.L. Identification of inhibitors for UDP-galactopyranose mutase (2004), J. Am. Chem. Soc., 126, 10532-10533.
[Beis 2005] Beis, K.; Srikannathasan, V.; Liu, H.; Fullerton, S.W.; Bamford, V.A.; Sanders, D.A.; Whitfield, C.; McNeil, M.R.; Naismith, J.H. Crystal structures of Mycobacteria tuberculosis and Klebsiella pneumoniae UDP-galactopyranose mutase in the oxidised state and Klebsiella pneumoniae UDP-galactopyranose mutase in the (active) reduced state (2005), J. Mol. Biol., 348, 971-982.
[Soltero-Higgin 2004b] Soltero-Higgin, M.; Carlson, E.E.; Gruber, T.D.; Kiessling, L.L. A unique catalytic mechanism for UDP-galactopyranose mutase (2004), Nat. Struct. Mol. Biol., 11, 539-543.
[Chad 2007] Chad, J.M.; Sarathy, K.P.; Gruber, T.D.; Addala, E.; Kiessling, L.L.; Sanders, D.A. Site-directed mutagenesis of UDP-galactopyranose mutase reveals a critical role for the active-site, conserved arginine residues (2007), Biochemistry, 46, 6723-6732.
[Carlson 2006] Carlson, E.E.; May, J.F.; Kiessling, L.L. Chemical probes of UDP-galactopyranose mutase (2006), Chem. Biol., 13, 825-837.
[Schmalhorst 2008] Schmalhorst, P.S.; Krappmann, S.; Vervecken, W.; Rohde, M.; Mueller, M.; Braus, G.H.; Contreras, R.; Braun, A.; Bakker, H.; Routier, F.H. Contribution of galactofuranose to the virulence of the opportunistic pathogen Aspergillus fumigatus (2008), Eukaryot. Cell, 7, 1268-1277.
[Yuan 2008] Yuan, Y.; Bleile, D.W.; Wen, X.; Sanders, D.A.; Itoh, K.; Liu, H.W.; Pinto, B.M. Investigation of binding of UDP-Galf and UDP-[3-F]Galf to UDP-galactopyranose mutase by STD-NMR spectroscopy, molecular dynamics, and CORCEMA-ST calculations (2008), J. Am. Chem. Soc., 130, 3157-3168.
[Dykhuizen 2008] Dykhuizen, E.C.; May, J.F.; Tongpenyai, A.; Kiessling, L.L. Inhibitors of UDP-galactopyranose mutase thwart mycobacterial growth (2008), J. Am. Chem. Soc., 130, 6706-6707.
[Dykhuizen 2009] Dykhuizen, E.C.; Kiessling, L.L. Potent ligands for prokaryotic UDP-galactopyranose mutase that exploit an enzyme subsite (2009), Org. Lett., 11, 193-196.
[Yao 2008] Yao, X.; Bleile, D.W.; Yuan, Y.; Chao, J.; Sarathy, K.P.; Sanders, D.A.; Pinto, B.M.; ONeill, M.A. Substrate directs enzyme dynamics by bridging distal sites: UDP-galactopyranose mutase (2008), Proteins, 74, 972-979.
[Gruber 2009b] Gruber, T.D.; Borrok, M.J.; Westler, W.M.; Forest, K.T.; Kiessling, L.L. Ligand binding and substrate discrimination by UDP-galactopyranose mutase (2009), J. Mol. Biol., 391, 327-340.
[Errey 2009] Errey, J.C.; Mann, M.C.; Fairhurst, S.A.; Hill, L.; McNeil, M.R.; Naismith, J.H.; Percy, J.M.; Whitfield, C.; Field, R.A. Sugar nucleotide recognition by Klebsiella pneumoniae UDP-D-galactopyranose mutase: Fluorinated substrates, kinetics and equilibria (2009), Org. Biomol. Chem., 7, 1009-1016.
[Sadeghi-Khomami 2010] Sadeghi-Khomami, A.; Forcada, T.J.; Wilson, C.; Sanders, D.A.; Thomas, N.R. The UDP-Galp mutase catalyzed isomerization: synthesis and evaluation of 1,4-anhydro-beta-D-galactopyranose and its [2.2.2] methylene homologue (2010), Org. Biomol. Chem., 8, 1596-1602.
[Yao 2009] Yao, X.; Bleile, D.; Yuan, Y.; Chao, J.; Sarathy, K.; Sanders, D.; Pinto, B.; O’Neill, M. Substrate directs enzyme dynamics by bridging distal sites: UDP-galactopyranose mutase (2009), Proteins Struct. Funct. Bioinform., 74, 972-979.
[Oppenheimer 2010] Oppenheimer, M.; Poulin, M.B.; Lowary, T.L.; Helm, R.F.; Sobrado, P. Characterization of recombinant UDP-galactopyranose mutase from Aspergillus fumigatus (2010), Arch. Biochem. Biophys., 502, 31-38.
[Borrelli 2010] Borrelli, S.; Zandberg, W.F.; Mohan, S.; Ko, M.; Martinez-Gutierrez, F.; Partha, S.K.; Sanders, D.A.; Av-Gay, Y.; Pinto, B.M. Antimycobacterial activity of UDP-galactopyranose mutase inhibitors (2010), Int. J. Antimicrob. Agents, 36, 364-368.
[Partha 2010] Partha, S.K.; Sadeghi-Khomami, A.; Slowski, K.; Kotake, T.; Thomas, N.R.; Jakeman, D.L.; Sanders, D.A. Chemoenzymatic synthesis, inhibition studies, and X-ray crystallographic analysis of the phosphono analog of UDP-Galp as an inhibitor and mechanistic probe for UDP-galactopyranose mutase (2010), J. Mol. Biol., 403, 578-590.
[Penman 2012] Penman, G.A.; Lockhart, D.E.; Ferenbach, A.; van Aalten, D.M. Purification, crystallization and preliminary X-ray diffraction data of UDP-galactopyranose mutase from Aspergillus fumigatus (2012), Acta Crystallogr. Sect. F, 68, 705-708.
[Tanner 2014] Tanner, J.J.; Boechi, L.; Andrew McCammon, J.; Sobrado, P. Structure, mechanism, and dynamics of UDP-galactopyranose mutase (2014), Arch. Biochem. Biophys., 544, 128-141.
[Qi 2011] Qi, J.; Oppenheimer, M.; Sobrado, P. Fluorescence polarization binding assay for Aspergillus fumigatus virulence factor UDP-galactopyranose mutase (2011), Enzyme Res., 2011, 513905.
[van Straaten 2012] van Straaten, K.E.; Routier, F.H.; Sanders, D.A. Structural insight into the unique substrate binding mechanism and flavin redox state of UDP-galactopyranose mutase from Aspergillus fumigatus (2012), J. Biol. Chem., 287, 10780-10790.
[Kincaid 2015] Kincaid, V.A.; London, N.; Wangkanont, K.; Wesener, D.A.; Marcus, S.A.; Heroux, A.; Nedyalkova, L.; Talaat, A.M.; Forest, K.T.; Shoichet, B.K.; Kiessling, L.L. Virtual screening for UDP-galactopyranose mutase ligands identifies a new class of antimycobacterial agents (2015), ACS Chem. Biol., 10, 2209-2218 .
[Sobrado 2017] Sobrado, P.; Tanner, J.J. Multiple functionalities of reduced flavin in the non-redox reaction catalyzed by UDP-galactopyranose mutase (2017), Arch. Biochem. Biophys., 632, 59-65 .
[Martin Del Campo 2017] Martin Del Campo, J.S.; Eckshtain-Levi, M.; Sobrado, P. Identification of eukaryotic UDP-galactopyranose mutase inhibitors using the ThermoFAD assay (2017), Biochem. Biophys. Res. Commun., 493, 58-63 .
[Da Fonseca 2014] Da Fonseca, I.; Qureshi, I.A.; Mehra-Chaudhary, R.; Kizjakina, K.; Tanner, J.J.; Sobrado, P. Contributions of unique active site residues of eukaryotic UDP-galactopyranose mutases to substrate recognition and active site dynamics (2014), Biochemistry, 53, 7794-7804 .
[Mehra-Chaudhary 2016] Mehra-Chaudhary, R.; Dai, Y.; Sobrado, P.; Tanner, J.J. In crystallo capture of a covalent intermediate in the UDP-galactopyranose mutase reaction (2016), Biochemistry, 55, 833-836 .
[Pierdominici-Sottile 2018] Pierdominici-Sottile, G.; Cossio-Perez, R.; Da Fonseca, I.; Kizjakina, K.; Tanner, J.J.; Sobrado, P. Steric control of the rate-limiting step of UDP-galactopyranose mutase (2018), Biochemistry, 57, 3713-3721 .
[Alam 2014] Alam, M.K.; van Straaten, K.E.; Sanders, D.A.; Kaminskyj, S.G. Aspergillus nidulans cell wall composition and function change in response to hosting several Aspergillus fumigatus UDP-galactopyranose mutase activity mutants (2014), PLoS ONE, 9, e85735 .